Pathway: (R)-pantothenate biosynthesis
Organism: Tolumonas auensis (strain DSM 9187 / NBRC 110442 / TA 4)

Class: Cofactor biosynthesis

Sub-pathway: (R)-pantoate from 3-methyl-2-oxobutanoate
Step 1 of 2: 3-methyl-2-oxobutanoate hydroxymethyltransferase, gene panB (Tola_2302), UniProt C4L929, EC 2.1.2.11
  (6R)-5,10-methylene-5,6,7,8-tetrahydrofolate + 3-methyl-2-oxobutanoate + H2O = 2-dehydropantoate + (6S)-5,6,7,8-tetrahydrofolate [RHEA:11824]
  Cofactors: Mg(2+)
  Location: Cytoplasm
  Function: Catalyzes the reversible reaction in which hydroxymethyl group from 5,10-methylenetetrahydrofolate is transferred onto alpha-ketoisovalerate to form ketopantoate.
  Evidence for the pathway: by sequence model

Sub-pathway: beta-alanine from L-aspartate
Step 1 of 1: Aspartate 1-decarboxylase, gene panD (Tola_2304), UniProt C4L931, EC 4.1.1.11
  L-aspartate + H(+) = beta-alanine + CO2 [RHEA:19497]
  Cofactors: pyruvate
  Location: Cytoplasm
  Function: Catalyzes the pyruvoyl-dependent decarboxylation of aspartate to produce beta-alanine.
  Evidence for the pathway: by sequence model

Sub-pathway: (R)-pantothenate from (R)-pantoate and beta-alanine
Step 1 of 1: Pantothenate synthetase, gene panC (Tola_2303), UniProt C4L930, EC 6.3.2.1
  (R)-pantoate + beta-alanine + ATP = (R)-pantothenate + AMP + diphosphate + H(+) [RHEA:10912]
  Location: Cytoplasm
  Function: Catalyzes the condensation of pantoate with beta-alanine in an ATP-dependent reaction via a pantoyl-adenylate intermediate.
  Evidence for the pathway: by sequence model
